A compound

Properties
- Formula: C27H44O3
- Exact mass: 416.3290
- Mol weight: 416.64

Reactions
- Cholest-5-ene-3beta,26-diol + 2 Oxygen + 2 NADPH + 2 H+ <=> this compound + 2 NADP+ + 3 H2O (R08726)
- this compound + Oxygen + NADPH + H+ <=> 3beta,7alpha-Dihydroxy-5-cholestenoate + NADP+ + H2O (R08727, EC 1.14.14.29)

Pathways
- Primary bile acid biosynthesis (map00120)

Classification
- Lipids > ST  Sterol lipids > ST04 Bile acids and derivatives > ST0403 C27 bile acids, alcohols, and derivatives

This compound is 3beta-Hydroxy-5-cholestenoate.
KEGG compound C17333
Also called: 3beta-Hydroxycholest-5-en-27-oic acid

Cross-references
- CAS: 6561-58-6
- PubChem: 96023695
- NIKKAJI: J676.103H
